MNXR140875: RXN-9135.c

Reaction: (2E)-geranyl diphosphate (MNXM100) + dimethylallyl diphosphate (MNXM132) + deoxycohumulone (MNXM8552) = 2 diphosphate (MNXM11) + hyperforin (MNXM738313)
Mass and charge balanced.
Compounds:
- (2E)-geranyl diphosphate (MNXM100; chebi:58057), C10H17O7P2, charge -3, SMILES CC(C)=CCC/C(C)=C/COP(=O)([O-])OP(=O)([O-])[O-]
- dimethylallyl diphosphate (MNXM132; chebi:57623), C5H9O7P2, charge -3, SMILES CC(C)=CCOP(=O)([O-])OP(=O)([O-])[O-]
- deoxycohumulone (MNXM8552; chebi:134353), C20H28O4, charge 0, SMILES CC(C)=CCC1=C(O)C(CC=C(C)C)=C(O)C(C(=O)C(C)C)=C1O
- diphosphate (MNXM11; chebi:33019), HO7P2, charge -3, SMILES [H]OP(=O)([O-])OP(=O)([O-])[O-]
- hyperforin (MNXM738313; chebi:5834), C35H52O4, charge 0, SMILES CC(C)=CCC[C@]1(C)[C@@H](CC=C(C)C)C[C@]2(CC=C(C)C)C(=O)C(CC=C(C)C)=C(O)[C@@]1(C(=O)C(C)C)C2=O

The same reaction in each source database:
- MetaCyc RXN-9135: deoxycohumulone + prenyl diphosphate + geranyl diphosphate + H+ => hyperforin + 2 diphosphate
- ModelSEED rxn25382 (RXN-9135.c): DMAPP + Geranyldiphosphate + deoxycohumulone = 2 PPi + 3 H+ + Hyperforin
